Pathway figure: PSCs have emerged as a promising candidate for stem cells in PDAC
Paper: Therapeutic Strategies for Pancreatic-Cancer-Related Type 2 Diabetes Centered around Natural Products. Moon Nyeo Park, et al. Int J Mol Sci. 2023 Nov;24(21). PMC10648679, F1
Possible Homo sapiens genes, matched automatically to the figure's text: PSC, CTNNB1, IGF2

Caption: PSCs have emerged as a promising candidate for stem cells in PDAC. GLP-1R agonists possess the capacity to trigger the activation of PSCs situated within individuals diagnosed with diabetes [65]. The Wnt signaling pathway is known to be activated by PSCs. Wnt can directly bind to the GS promoter by connecting with the β-catenin/TCF7 complex. The inactive GSK3β can activate the signaling cascade, leading to increased GS expression within the promoter region. Glutamine metabolism has been observed to exert inhibitory effects on the processes of self-renewal and the expression of stemness/pluripotent genes [37]. The promotion of oncogenic Akt signaling is facilitated by the release of IGF2 through the action of glutamine. The production of IGF2 by beta cells is regulated by nutrients, which in turn activates the autocrine loop involving IGF2 and IGF1R. This loop plays a crucial role in controlling both the bulk and function of the β cells [43]. The activation of PSCs induces a cellular transformation that resembles the characteristics of myofibroblasts. This transformation is characterized by the production of α-smooth muscle actin (α-SMA), which serves as a protein marker for cellular activation. The process of activation serves to decrease the presence of fat droplets that contain retinoids. PSCs are of utmost importance in the intricate process of islet fibrosis formation, ultimately resulting in the impairment of β-cell functionality [51]
